SPATA18 (Homo sapiens): relations recorded in Comparative Toxicogenomics Database
Gene-to-gene relations here were derived automatically, often by joining two papers through a shared chemical. They need not mean that one gene acts on the other.

SPATA18 has its expression controlled by INS [PMID 28628672]; NOG [PMID 27188386].
SPATA18 is affected by 3-isobutyl-1-methyl-7H-xanthine [PMID 28628672]; 5-aza-2'-deoxycytidine [PMID 23300844]; BKM120 [PMID 36139627]; actinomycin D [PMID 21527772]; aflatoxin B1 [PMID 20106945, 21632981, 21641981, 27153756]; all-trans-retinoic acid [PMID 21934132]; benzo[a]pyrene [PMID 20064835, 20106945, 21632981, 27901495, 32234424]; benzo[a]pyrene diol epoxide I [PMID 20382639]; bisphenol F [PMID 28628672]; butanal [PMID 26079696]; caffeine [PMID 35688186]; cisplatin [PMID 23300844]; copper(II) sulfate [PMID 19549813]; cyclosporin A [PMID 20106945, 25562108]; dexamethasone [PMID 28628672]; dorsomorphin [PMID 27188386]; doxorubicin [PMID 25529476, 28940058, 29803840]; etoposide [PMID 21527772, 29397400]; formaldehyde [PMID 28937961]; indometacin [PMID 16984733, 28628672]; lucanthone [PMID 21148553]; methyl methanesulfonate [PMID 21527772]; paracetamol [PMID 22230336]; phenylmercury acetate [PMID 26272509, 27188386]; quercetin [PMID 21632981].
SPATA18 is affected by quercitrin [PMID 25193878]; sodium arsenite [PMID 29301061]; sotorasib [PMID 36139627]; sunitinib [PMID 31533062]; temozolomide [PMID 31758290]; thapsigargin [PMID 22378314]; thimerosal [PMID 27188386]; trametinib [PMID 36139627]; tris(2-butoxyethyl) phosphate [PMID 29024780]; tunicamycin [PMID 22378314]; urethane [PMID 28818685]; valproic acid [PMID 25979313, 26272509, 27188386, 28001369, 29154799].